SynGO synapse annotation of Spock1
GO-CAM causal activity model. Organism: Mus musculus.
Rationale: Figure 6: "Immunoelectron microscopic localization of testican. Testican localization in the postsynaptic portion of synapses present in the stratum lucidum of the hippocampus (a, b), cortex (c, d), and molecular layer of the cerebellum (e) of a 21-day-old mouse brain after incubation with PTC9 antiserum (1:500). The labeling (open arrows) is strong on the postsynaptic (Po) density and faint in the immediate cytoplasmic fluid. No labeling is present in the synaptic cleft. The corresponding presynaptic areas (Pr), clearly identified by the presence of synaptic vesicles, are also negative; not all the postsynaptic densities are immunostained.". Experimental description: Figure 6: "Testican localization in the postsynaptic portion of synapses present in the stratum lucidum of the hippocampus (a, b), cortex (c, d), and molecular layer of the cerebellum (e) of a 21-day-old mouse brain after incubation with PTC9 antiserum (1:500)."

Annotated activities:
1. activity of Spock1 [electron microscopy, immunodetection assay: PMID 8626787]
   occurs in: postsynaptic density (part of cerebral cortex) [PMID 8626787]

2. activity of Spock1 [electron microscopy, immunodetection assay: PMID 8626787]
   occurs in: postsynaptic density (part of hippocampal formation) [PMID 8626787]

3. activity of Spock1 [electron microscopy, immunodetection assay: PMID 8626787]
   occurs in: postsynaptic density (part of cerebellum) [PMID 8626787]

Gene products: Spock1